A KEGG ortholog group

The ortholog described above: MFS transporter, SIT family, siderochrome iron transporter B/D
KEGG ortholog K29226
Symbol: MIRB_D
